Pathway figure: Reactive Oxygen Species Adversely Impacts Bone Marrow Microenvironment in Diabetes
Paper: Reactive Oxygen Species Adversely Impacts Bone Marrow Microenvironment in Diabetes. Giuseppe Mangialardi, et al. Antioxid Redox Signal. 2014 Oct 10;21(11):1620-1633. PMC4175424, F2
Possible Homo sapiens genes, matched automatically to the figure's text: GSS, PTEN, ATM

Caption: Oxidative stress network in BM microenvironment. In BM, the sources of ROS are principally represented by the mitochondria and NADPH oxidase catalytic subunit NOX. Superoxide produced is then converted by superoxide dismutase into hydrogen peroxide and scavenged by catalase or glutathione peroxidase. ROS can enhance or decrease stem cell functions by activating or inhibiting different signaling pathways. For example, ROS induce differentiation and migration through the PTEN/PI3K/Akt pathway, sustain quiescence via FOXOs and ATM, and induce senescence through p38 MAPK pathway. ATM, ataxia telangiectasia mutated protein; FOXOs, forkhead box transcription factors; MAPK, mitogen-activated protein kinase; PI3K, phosphatidylinositide 3-kinase; PTEN, phosphatase and tensin homolog; ROS, reactive oxygen species. To see this illustration in color, the reader is referred to the web version of this article at www.liebertpub.com/ars
